Pathway figure: Nutrient signaling to mTORC1
Paper: Nutrient Regulation of the mTOR Complex 1 Signaling Pathway. Sang Gyun Kim, et al. Mol Cells. 2013 Jun 30;35(6):463-473. PMC3887879, Fig. 3
Automatic matches of the figure's words to Homo sapiens gene names (unchecked): SLC1A5, SLC3A2, SLC7A5, GLS, SH3BP4, RUVBL1, RUVBL2, MTOR, MLST8, RHEB

Caption: Nutrient signaling to mTORC1. The involvement of glutamine in nutrient regulation of mTORC1 signaling is depicted. Glutamine, as a free amino acid, promotes amino acid-induced mTORC1 activation by enhancing the uptake of essential amino acids including leucine. In addition, through metabolism to αKG, glutamine is able to activate Rag GTPases through a leucine/GDH-dependent mechanism. Leucine can also signal to the Rags by activating LRS and/or inhibiting SH3BP4, which is proposed to inhibit leucine signaling to mTORC1 by preventing the formation of the active Rags (). The metabolism of the critical nutrients glucose and glutamine contribute to generating cellular energy, which is required for the assembly of a functional, dimeric mTORC1 via the TTT-RUVBL1/2 complex and its subsequent amino acid/Rag-dependent lysosomal localization.
